# IdeR regulon

Organism: Roseburia intestinalis L1-82
Source: RegPrecise 3
Regulator type: Transcription factor
Regulation mode: repressor
Size: 8 genes in 4 operons
Method: comparative genomics reconstruction; positions are relative to the first gene's start codon

Regulated operons:
- feoB-ROSINTL182_04346-fur. Site: GGCGTTAGCAAATGCTAACAAA at -121 (score 5). Genes: feoB (ROSINTL182_04347): Ferrous iron transport protein B; ROSINTL182_04346: hypothetical protein; fur (ROSINTL182_04345): Transcriptional regulator for iron transport and metabolism, Fur family.
- ROSINTL182_04350-feoA. Site: AACGTTAGAATATACTAACCAA at -71 (score 6.7). Genes: ROSINTL182_04350: hypothetical protein; feoA (ROSINTL182_04349): Ferrous iron transport protein A.
- eno. Site: ATAGTTAGACAAAACTAACAAT at -55 (score 5.4). Genes: eno (ROSINTL182_03016): Enolase (EC 4.2.1.11).
- ROSINTL182_04597-COG0716. Sites: TACAAAAGCATATTCTATCATT at -133 (score 4.5); AAAGTTAGTGTAATCTAACTAT at -89 (score 6.2); GGAGTTAGGATAAACTAACTAT at -24 (score 5.4). Genes: ROSINTL182_04597: hypothetical protein; COG0716 (ROSINTL182_04596): Flavodoxins.

Biological process: Iron homeostasis
Effector: Iron ion, (Fe2+)
Regulator family: DtxR
Regulator locus tag: ROSINTL182_00530
Regulog: IdeR - Clostridia-3
